Protein: FEZ1 (fasciculation and elongation protein zeta 1)
Organism: Homo sapiens
Source: PhosphoSitePlus regulatory sites
UniProt: Q99689

Modified sites with a known effect (1):
- S58 phosphorylation: SEIISFKsMEDLVNE | domain FEZ | function: molecular association, regulation; intracellular localization; protein conformation | process: transcription, induced | protein binding: KIF5B (induced); HSC70 (disrupted) | note: unphosphorylated FEZ1 is aggregated and colocalizes with Reelin; regulates localization of DNAPK; required for FEZ1 to promote HIV-1 uncoating and infection | PMID 27247180; 28930676; 35172151
